MNXR142665: UDP-arabinose:O-glycan 1,2-beta-L-arabinosyltransferase (4hproara(ara)galara)

Reaction: UDP (MNXM1102128) + Hyp(4-b1)Ara[(2-b1)Ara](3-a1)Gal(2-b1)Ara (MNXM147488) = Hyp(4-b1)Ara[(2-b1)Ara](3-a1)Gal (MNXM147487) + UDP-L-arabinose (MNXM738669)
Not balanced or not checked.
Compounds:
- UDP (MNXM1102128; chebi:58223), C9H11N2O12P2, charge -3, SMILES O=C1C=CN([C@@H]2O[C@H](COP(=O)([O-])OP(=O)([O-])[O-])[C@@H](O)[C@H]2O)C(=O)N1
- Hyp(4-b1)Ara[(2-b1)Ara](3-a1)Gal(2-b1)Ara (MNXM147488; biggM:4hproara_ara_galara)
- Hyp(4-b1)Ara[(2-b1)Ara](3-a1)Gal (MNXM147487; biggM:4hproara_ara_gal)
- UDP-L-arabinose (MNXM738669; biggM:udparab)

The same reaction in each source database:
- BiGG B2ARAT3 (UDP-arabinose:O-glycan 1,2-beta-L-arabinosyltransferase (4hproara(ara)galara)): UDP C9H11N2O12P2 + Hyp(4-b1)Ara[(2-b1)Ara](3-a1)Gal(2-b1)Ara = Hyp(4-b1)Ara[(2-b1)Ara](3-a1)Gal + UDP-L-arabinose
